Possible Homo sapiens genes, matched automatically to the figure's text: FAS, BAD, BMF, BID, BAX

Caption: The regulation of apoptosis by the BCL-2 family. The intrinsic pathway is initiated by cellular stress signals such as DNA damage and growth factor/cytokine withdrawal. These intrinsic signals lead to the transcriptional upregulation and/or activation of pro-apoptotic BH3-only proteins such as BIM, BID, BAD, BMF, Noxa, and PUMA. These proteins are able to bind anti-apoptotic members of the family (e.g., BCL-2, BCL-xL, and/or MCL-1) and inhibit their activity. In addition to binding and inhibiting anti-apoptotic proteins, direct activator BH3-only proteins (e.g., BID and BIM) also bind and activate the effector molecules BAK and BAX. Once activated, BAK and BAX homo-oligomerize and subsequently form pores in the outer mitochondrial membrane, leading to mitochondrial outer membrane permeabilization. Pro-apoptotic proteins such as cytochrome c and SMAC/DIABLO are subsequently released from the intermembrane space into the cytosol. Cytochrome c forms a complex with APAF-1 and pro-caspase 9, whereas SMAC/DIABLO binds the inhibitors of apoptosis proteins (IAPs), which normally bind and inhibit initiator as well as effector caspases. Both steps allow for the dimerization and activation of caspase 9, subsequent cleavage and activation of effector caspase 3, and the apoptotic phenotype. The extrinsic apoptotic pathway is activated by extracellular signals such as death ligands, including FASL/CD95L and tumor necrosis factor (TNF) α. Binding of these ligands to their receptors (FAS and TNF receptor, respectively) causes receptor trimerization and subsequent recruitment of several factors that form the death-inducing signaling complex (DISC). The DISC activates initiator caspase 8, which subsequently activates effector caspase 3. Crosstalk can occur between the extrinsic and intrinsic pathways following the DISC assembly. Activated caspase 8 is able to cleave and activate the pro-apoptotic BH3-only protein BID, leading to C8-BID, which can simultaneously initiate the intrinsic apoptotic pathway through effector molecule activation.
Paper: The Role of BH3-Only Proteins in Tumor Cell Development, Signaling, and Treatment. Rana Elkholi, et al. Genes Cancer. 2011 May;2(5):523-537. PMC3161420, F1
Pathway figure: Regulation of apoptosis by the BCL-2 family
